Automatic matches of the figure's words to Homo sapiens gene names (unchecked): CASP6, FAS, FADD, XIAP, TRADD, TNF, BCL2, BID, ENDOG, BAX

Caption: . Diagrammatic view of apoptosis pathway.
Paper: ApoCanD: Database of human apoptotic proteins in the context of cancer. Rahul Kumar, et al. Sci Rep. 2016;6:20797. PMC4748276, F5
Pathway figure: ApoCanD: Database of human apoptotic proteins in the context of cancer
